At3g14360 (Triacylglycerol lipase OBL1, F4JFU8), Arabidopsis thaliana

Lipid metabolism enzyme curated in SwissLipids (SLP:000001943). Curated reactions: 2.

- 1-(9Z)-octadecenoylglycerol + H2O => H+ + glycerol + (9Z)-octadecenoate [RHEA:38488]
- 1,2,3-tri-(9Z-octadecenoyl)-glycerol + H2O => 1,2-di-(9Z-octadecenoyl)-glycerol + (9Z)-octadecenoate + H(+) [RHEA:38381]